Gap junction
KEGG reference pathway map04540
Class: Cellular Processes > Cellular community - eukaryotes

Gap junctions contain intercellular channels that allow direct communication between the cytosolic compartments of adjacent cells. Each gap junction channel is formed by docking of two 'hemichannels', each containing six connexins, contributed by each neighboring cell. These channels permit the direct transfer of small molecules including ions, amino acids, nucleotides, second messengers and other metabolites between adjacent cells. Gap junctional communication is essential for many physiological events, including embryonic development, electrical coupling, metabolic transport, apoptosis, and tissue homeostasis. Communication through Gap Junction is sensitive to a variety of stimuli, including changes in the level of intracellular Ca2+, pH, transjunctional applied voltage and phosphorylation/dephosphorylation processes. This figure represents the possible activation routes of different protein kinases involved in Cx43 and Cx36 phosphorylation.

[Interactions and regulation]
  LPAR1 is linked to 1-Acyl-sn-glycerol 3-phosphate (relation type not given).
  LPAR1 activates GNAI.
  GNAI activates HRAS/KRAS/NRAS.
  HRAS/KRAS/NRAS activates RAF1.
  RAF1 activates MAP2K1/MAP2K2.
  MAP2K1/MAP2K2 activates ERK.
  ERK inhibits GJA1/GJD2 by phosphorylation.
  GJA1/GJD2 binds GJA1/GJD2 and TJP1.
  GJA1 binds GJA1.
  EGF group (EGF, PDGFA, PDGFB, PDGFC_D) activates EGFR/PDGFRA/PDGFRB.
  EGFR/PDGFRA/PDGFRB activates GRB2 and SRC.
  GRB2 activates SOS.
  SOS activates HRAS/KRAS/NRAS.
  SRC activates MAP3K2.
  SRC acts indirectly on GJA1/GJD2.
  MAP3K2 activates MAP2K5.
  MAP2K5 activates MAPK7.
  MAPK7 inhibits GJA1/GJD2 by phosphorylation.
  CSNK1D activates GJA1 by phosphorylation.
  GJA1 binds TUBA and TUBB.
  src inhibits GJA1/GJD2 by phosphorylation.
  ADRB1 is linked to L-Noradrenaline (relation type not given).
  ADRB1 activates GNAS.
  GNAS activates ADCY1 group (ADCY1, ADCY2, ADCY3, ADCY4, ADCY5, ADCY6, ADCY7, ADCY8, ADCY9).
  ADCY1 group is linked to PKA via 3',5'-Cyclic AMP.
  PKA acts indirectly on GJA1/GJD2.
  CDK1 inhibits GJA1/GJD2 by phosphorylation.
  DRD1 is linked to Dopamine (relation type not given).
  DRD1 activates GNAS.
  DRD2 is linked to Dopamine (relation type not given).
  DRD2 activates GNAI.
  GNAI inhibits ADCY1 group.
  HTR2 is linked to Serotonin (relation type not given).
  HTR2 activates GNAQ/GNA11.
  GNAQ/GNA11 activates PLCB.
  PLCB is linked to PRKCA/PRKCB/PRKCG via Diacylglycerol.
  PLCB is linked to ITPR1/ITPR2/ITPR3 via D-myo-Inositol 1,4,5-trisphosphate.
  PRKCA/PRKCB/PRKCG acts indirectly on GJA1/GJD2.
  ITPR1/ITPR2/ITPR3 is linked to PRKCA/PRKCB/PRKCG via Calcium cation.
  GRM1/GRM5 is linked to L-Glutamate (relation type not given).
  GRM1/GRM5 activates GNAQ/GNA11.
  GUCY1A/GUCY1B is linked to PRKG1/PRKG2 via 3',5'-Cyclic GMP.
  GUCY1A/GUCY1B is linked to Nitric oxide (relation type not given).
  PRKG1/PRKG2 acts indirectly on GJA1/GJD2.

[Orthologs on the map]
  cyclin-dependent kinase 1 (CDK1, CDC2, K02087) [EC 2.7.11.22, 2.7.11.23]: human CDK1
  classical protein kinase C alpha type (PRKCA, K02677) [EC 2.7.11.13]: human PRKCA, PRKCB, PRKCG; budding yeast PKC1
  GTPase HRas (HRAS, K02833): human HRAS
  son of sevenless (SOS, K03099): human SOS1, SOS2; budding yeast CDC25
  adrenergic receptor beta-1 (ADRB1, K04141): human ADRB1
  dopamine receptor D1 (DRD1, K04144): human DRD1
  dopamine receptor D2 (DRD2, K04145): human DRD2
  5-hydroxytryptamine receptor 2 (HTR2, K04157): human HTR2A, HTR2B, HTR2C
  lysophosphatidic acid receptor 1 (LPAR1, EDG2, K04289): human LPAR1
  protein kinase A (PKA, K04345) [EC 2.7.11.11]: human PRKACA, PRKACB, PRKACG, PRKX; budding yeast TPK1, TPK3, TPK2
  epidermal growth factor (EGF, K04357): human EGF
  platelet-derived growth factor subunit A (PDGFA, K04359): human PDGFA, PDGFB
  epidermal growth factor receptor (EGFR, ERBB1, K04361) [EC 2.7.10.1]: human EGFR
  platelet-derived growth factor receptor alpha (PDGFRA, CD140A, K04363) [EC 2.7.10.1]: human PDGFRA
  growth factor receptor-bound protein 2 (GRB2, K04364): human GRB2
  RAF proto-oncogene serine/threonine-protein kinase (RAF1, K04366) [EC 2.7.11.1]: human RAF1
  mitogen-activated protein kinase kinase 1 (MAP2K1, MEK1, K04368) [EC 2.7.12.2]: human MAP2K1
  mitogen-activated protein kinase kinase 2 (MAP2K2, MEK2, K04369) [EC 2.7.12.2]: human MAP2K2
  mitogen-activated protein kinase 1/3 (ERK, MAPK1_3, K04371) [EC 2.7.11.24]: human MAPK1, MAPK3; budding yeast FUS3, KSS1
  mitogen-activated protein kinase kinase kinase 2 (MAP3K2, MEKK2, K04420) [EC 2.7.11.25]: human MAP3K2
  mitogen-activated protein kinase kinase 5 (MAP2K5, MEK5, K04463) [EC 2.7.12.2]: human MAP2K5
  mitogen-activated protein kinase 7 (MAPK7, K04464) [EC 2.7.11.24]: human MAPK7; budding yeast SLT2
  metabotropic glutamate receptor 1 (GRM1, K04603): human GRM1
  metabotropic glutamate receptor 5 (GRM5, K04604): human GRM5
  guanine nucleotide-binding protein G(i) subunit alpha (GNAI, K04630): human GNAI1, GNAI2, GNAI3; budding yeast GPA2
  guanine nucleotide-binding protein G(s) subunit alpha (GNAS, K04632): human GNAS
  guanine nucleotide-binding protein G(q) subunit alpha (GNAQ, K04634): human GNAQ
  guanine nucleotide-binding protein subunit alpha-11 (GNA11, K04635): human GNA11
  inositol 1,4,5-triphosphate receptor type 1 (ITPR1, K04958): human ITPR1
  inositol 1,4,5-triphosphate receptor type 2 (ITPR2, K04959): human ITPR2
  inositol 1,4,5-triphosphate receptor type 3 (ITPR3, K04960): human ITPR3
  platelet-derived growth factor receptor beta (PDGFRB, CD140B, K05089) [EC 2.7.10.1]: human PDGFRB
  platelet derived growth factor C/D (PDGFC_D, K05450): human PDGFC, PDGFD
  tight junction protein 1 (TJP1, ZO1, K05701): human TJP1
  tyrosine-protein kinase Src (SRC, K05704) [EC 2.7.10.2]: human SRC
  phosphatidylinositol phospholipase C, beta (PLCB, K05858) [EC 3.1.4.11]: human PLCB1, PLCB2, PLCB3, PLCB4
  gap junction alpha-1 protein (GJA1, CX43, K07372): human GJA1
  gap junction delta-2 protein (GJD2, CX36, K07373): human GJD2
  tubulin alpha (TUBA, K07374): human TUBA1B, TUBA3E, TUBA3D, TUBA8, TUBA4A, TUBA3C, TUBA1A, TUBAL3, TUBA4B, TUBA1C; budding yeast TUB1, TUB3
  tubulin beta (TUBB, K07375): human TUBB3, TUBB4A, TUBB4B, 124908013, 124908015, 124908041, TUBB, TUBB8B, TUBB8, TUBB2B, TUBB2A, TUBB1, TUBB6; budding yeast TUB2
  cGMP-dependent protein kinase 1 (PRKG1, K07376) [EC 2.7.11.12]: human PRKG1, PRKG2
  GTPase KRas (KRAS, KRAS2, K07827): human KRAS; budding yeast RAS2, RAS1
  GTPase NRas (NRAS, K07828): human NRAS
  adenylate cyclase 1 (ADCY1, K08041) [EC 4.6.1.1]: human ADCY1
  adenylate cyclase 2 (ADCY2, K08042) [EC 4.6.1.1]: human ADCY2
  adenylate cyclase 3 (ADCY3, K08043) [EC 4.6.1.1]: human ADCY3
  adenylate cyclase 4 (ADCY4, K08044) [EC 4.6.1.1]: human ADCY4
  adenylate cyclase 5 (ADCY5, K08045) [EC 4.6.1.1]: human ADCY5
  adenylate cyclase 6 (ADCY6, K08046) [EC 4.6.1.1]: human ADCY6
  adenylate cyclase 7 (ADCY7, K08047) [EC 4.6.1.1]: human ADCY7
  adenylate cyclase 8 (ADCY8, K08048) [EC 4.6.1.1]: human ADCY8
  adenylate cyclase 9 (ADCY9, K08049) [EC 4.6.1.1]: human ADCY9
  casein kinase 1, delta (CSNK1D, K08959) [EC 2.7.11.1]: human CSNK1D
  guanylate cyclase soluble subunit alpha (GUCY1A, K12318) [EC 4.6.1.2]: human GUCY1A2, GUCY1A1
  guanylate cyclase soluble subunit beta (GUCY1B, K12319) [EC 4.6.1.2]: human GUCY1B1
  platelet-derived growth factor subunit B (PDGFB, K17386): human PDGFB
  cGMP-dependent protein kinase 2 (PRKG2, K19477) [EC 2.7.11.12]: human PRKG2
  classical protein kinase C beta type (PRKCB, K19662) [EC 2.7.11.13]: human PRKCB
  classical protein kinase C gamma type (PRKCG, K19663) [EC 2.7.11.13]: human PRKCG
  RSV tyrosine-protein kinase transforming protein Src (src, K23453) [EC 2.7.10.2]

[Compounds]
  L-Glutamate (C00025)
  Calcium cation (C00076)
  Diacylglycerol (C00165)
  Nitric oxide (C00533)
  L-Noradrenaline (C00547)
  3',5'-Cyclic AMP (C00575)
  1-Acyl-sn-glycerol 3-phosphate (C00681)
  Serotonin (C00780)
  3',5'-Cyclic GMP (C00942)
  D-myo-Inositol 1,4,5-trisphosphate (C01245)
  Dopamine (C03758)

[Related pathways]
  MAPK signaling pathway (map04010)
  Calcium signaling pathway (map04020)
  Cytokine-cytokine receptor interaction (map04060)
  Phosphatidylinositol signaling system (map04070)
  Neuroactive ligand-receptor interaction (map04080)

[Cross-references]
  GO: 0005921

[References]
  Saez JC et al. Plasma membrane channels formed by connexins: their regulation and functions. Physiol Rev 83:1359-400 (2003) doi:10.1152/physrev.00007.2003
  Warn-Cramer BJ and Lau AF. Regulation of gap junctions by tyrosine protein kinases. Biochim Biophys Acta 1662:81-95 (2004) doi:10.1016/j.bbamem.2003.10.018
  Warn-Cramer BJ et al. Regulation of connexin-43 gap junctional intercellular communication by mitogen-activated protein kinase. J Biol Chem 273:9188-96 (1998) PMID:9535909
  Roerig B and Feller MB. Neurotransmitters and gap junctions in developing neural circuits. Brain Res Brain Res Rev 32:86-114 (2000) doi:10.1016/S0165-0173(99)00069-7
  Hatton GI. Synaptic modulation of neuronal coupling. Cell Biol Int 22:765-80 (1998) doi:10.1006/cbir.1998.0386
  Cruciani V and Mikalsen SO. Connexins, gap junctional intercellular communication and kinases. Biol Cell 94:433-43 (2002) doi:10.1016/S0248-4900(02)00014-X
  Giepmans BN. Gap junctions and connexin-interacting proteins. Cardiovasc Res 62:233-45 (2004) doi:10.1016/j.cardiores.2003.12.009
  Laird DW. Connexin phosphorylation as a regulatory event linked to gap junction internalization and degradation. Biochim Biophys Acta 1711:172-82 (2005) doi:10.1016/j.bbamem.2004.09.009
  Peracchia C. Chemical gating of gap junction channels; roles of calcium, pH and calmodulin. Biochim Biophys Acta 1662:61-80 (2004) doi:10.1016/j.bbamem.2003.10.020
  Bukauskas FF and Verselis VK. Gap junction channel gating. Biochim Biophys Acta 1662:42-60 (2004) doi:10.1016/j.bbamem.2004.01.008
  PubMed ids linked to this entry: 10751659, 10873290, 12566218, 14506308, 15033578, 15033579, 15033580, 15094344, 15955302, 9535909
